Possible Homo sapiens genes, matched automatically to the figure's text: GRB2, EGFR, MT-CO2, IRS1, PTEN, PDK1, MDM2, BAD, TSC2, TSC1, RHEB, MTOR, BCL2, HIF1A, BAX, APAF1, FAS, FADD, CDK1, CDK2, CDK6, CDK4
Possible Mus musculus genes, matched automatically to the figure's text: Grb2, ras, Egfr, mt-Co2, Pten, Pdk1, Mdm2, Bad, Tsc2, Tsc1, Rheb, Mtor, Bcl2, Bc1, Hif1a, Os, Bax, Apaf1, Fas, Fadd, Cdk1, Cdk2, Cdk6, Cdk4

Caption: Cancer pathogenesis network. The five bioactive compounds detailed in this review show a range of immunomodulatory activities. Various research articles reported their scattered effects on significant pathways such as NF-κB, MAPK, PI3K/AKT/mTOR, JAK-STAT pathways regulating cell proliferation, angiogenesis, protein synthesis, cell survival, and cell cycle progression. These bioactive compounds are shown as coloured circles and are indicated alongside their respective molecular targets (Blue: Apigenin, Yellow: Quercetin, Orange: Oleanolic acid, Green: Betulinic acid, Grey: β-Sitosterol). The bold red arrows indicate the downregulation of respective pathways, and bold green arrows indicate the upregulation of the apoptosis pathway. The entities of bold square boxes represent different signaling molecules/complexes. The entities of dotted square boxes represent different receptors for signaling pathways. The entities of circle boxes represent the inducers/activators of the particular pathways. → represents direct activation, ---> represents indirect activation, and ⊣ represents inhibition.
Paper: Immunomodulatory Effects of a Concoction of Natural Bioactive Compounds—Mechanistic Insights. Vani Gangwar, et al. Biomedicines. 2021 Nov;9(11):1522. PMC8615223, F3
Pathway figure: Immunomodulatory Effects of a Concoction of Natural Bioactive Compounds—Mechanistic Insights
